Pathway figure: Proposed model for CDK9-cyclin K in the Replication Stress Response
Paper: A role for cdk9-cyclin k in maintaining genome integrity. David S Yu, et al. Cell Cycle. 2011 Jan 1;10(1):28-32. PMC3048070, F1
Text mining of the figure suggests these Homo sapiens genes: CDK9, ATR, ANTXR1, MMAB, SERPINA2, ERVK-9, ERVK-11, ERVK-19

Caption: Proposed model for CDK9-cyclin K in the Replication Stress Response. CDK9 has multiple functions. With cyclin T, CDK9 functions in promoting RNA polymerase II elongation. In response to replication stress, CDK9 with cyclin K is mobilized to chromatin where it functions to prevent the breakdown of stalled replication forks and promote cell cycle recovery. CDK9-cyclin K interacts in a complex with ATR and other DNA damage response and repair proteins but likely functions downstream or in a parallel pathway to ATR and CHK1.
